TRNA-queuosine biosynthesis in Staphylococcus aureus (strain MSSA476)

Class: tRNA modification

Member: S-adenosylmethionine:tRNA ribosyltransferase-isomerase, gene queA (SAS1576), UniProt Q6G8S9, EC 2.4.99.17
  7-aminomethyl-7-carbaguanosine(34) in tRNA + S-adenosyl-L-methionine = epoxyqueuosine(34) in tRNA + adenine + L-methionine + 2 H(+) [RHEA:32155]
  Location: Cytoplasm
  Evidence for the pathway: by sequence model
Member: NADPH-dependent 7-cyano-7-deazaguanine reductase, gene queF (SAS0693), UniProt Q6GBA2, EC 1.7.1.13
  7-aminomethyl-7-carbaguanine + 2 NADP(+) = 7-cyano-7-carbaguanine + 2 NADPH + 3 H(+) [RHEA:13409]
  Location: Cytoplasm
  Function: Catalyzes the NADPH-dependent reduction of 7-cyano-7-deazaguanine (preQ0) to 7-aminomethyl-7-deazaguanine (preQ1).
  Evidence for the pathway: by sequence model
Member: Queuine tRNA-ribosyltransferase, gene tgt (SAS1575), UniProt Q6G8T0, EC 2.4.2.29
  7-aminomethyl-7-carbaguanine + guanosine(34) in tRNA = 7-aminomethyl-7-carbaguanosine(34) in tRNA + guanine [RHEA:24104]
  Cofactors: Zn(2+)
  Evidence for the pathway: by sequence model
